Curated chemical-gene interactions, Comparative Toxicogenomics Database
Organism: Mus musculus

Effects on cell and tissue processes:
- the compound inhibits the reaction [mangiferin inhibits the reaction [Capsaicin results in increased detection of chemical stimulus involved in sensory perception of pain]] (PMID 23747933)

Compound: 8-phenyltheophylline (MeSH C028322)
